Charybdotoxin
organism not stated, Comparative Toxicogenomics Database, MeSH D018999

Effects on cell and tissue processes:
- Charybdotoxin inhibits the reaction [INS protein results in increased vasodilation], in Mesenteric Arteries (PMID 10572393)
